Organism: Vibrio parahaemolyticus RIMD 2210633
Source: RegPrecise 3
Regulator type: Transcription factor
Regulation mode: repressor (activator)
Size: 91 genes in 40 operons
Method: comparative genomics reconstruction; positions are relative to the first gene's start codon

Regulated operons:
Operon VPA1434
  Site: TAATTGTAATTATTATCATTT at -109 (score 5.5)
  VPA1434: putative hemolysin secretion ATP-binding protein
Operon hutW-huvX-hutZ
  Site: AAATAAGATCAATTATCAATT at -109 (score 5.6)
  hutW (VPA0427): Radical SAM family protein HutW, similar to coproporphyrinogen III oxidase, oxygen-independent, associated with heme uptake
  huvX (VPA0428): Putative heme iron utilization protein
  hutZ (VPA0429): Pyridoxamine 5'-phosphate oxidase-related putative heme iron utilization protein # hutZ
Operon VC0426
  Site: TAATGAGAAGTATTATCGATA at -58 (score 5.1)
  VC0426 (VP2647): Predicted membrane protein
Operon COG3315
  Site: AATTGATATTCATTATCATCT at -2 (score 5.6)
  COG3315 (VP2944): O-Methyltransferase involved in polyketide biosynthesis
Operon PF03929-PF10029-cbiM-VIBHAR_06747-VIBHAR_06746-PF01297-COG1121-COG1108-COG0803
  Site: CAATAAGAATGATTATCACCT at -59 (score 4.9)
  PF03929 (VPA0157): Uncharacterized protein involved in iron uptake
  PF10029 (VPA0158): Predicted periplasmic protein (DUF2271)
  cbiM (VPA0159): ABC-type Co2+ transport system, periplasmic component
  VIBHAR_06747 (VPA0160): conserved hypothetical protein
  VIBHAR_06746 (VPA0161): conserved hypothetical protein
  PF01297 (VPA0162): ABC transporter, metal-binding lipoprotein
  COG1121 (VPA0163): ABC-type Mn/Zn transport systems, ATPase component
  COG1108 (VPA0164): ABC-type Mn2+/Zn2+ transport systems, permease components
  COG0803 (VPA0165): ABC-type metal ion transport system, periplasmic component/surface adhesin
Operon PF00106
  Site: AATTGATAATGATTTTCATTA at -204 (score 5.9)
  PF00106 (VP2146): Short chain dehydrogenase
Operon sodA
  Site: AGTTGATAATGACTTTCATTA at -58 (score 5)
  sodA (VP2860): Manganese superoxide dismutase (EC 1.15.1.1)
Operon PF10952
  Site: ACTTGATAATAATTATCGTTT at -57 (score 5.3)
  PF10952 (VP2110): Protein of unknown function (DUF2753)
Operon VCA0743
  Site: TAATAAGTAAAGTTATCAGTA at -216 (score 4.4)
  VCA0743 (VPA0666): uroporphyrinogen decarboxylase
Operon irgA
  Site: AAATAATAATCATTATCAATT at -33 (score 6)
  irgA (VP2602): TonB-dependent receptor; Enterobactin receptor IrgA
Operon VV20568-VV20567-VV20566-VV20565
  Site: TAATGTAAATGGTTCTCAATT at -252 (score 5)
  VV20568 (VPA0536): Cytochrome c oxidase polypeptide II (EC 1.9.3.1)
  VV20567 (VPA0537): Cytochrome c oxidase polypeptide I (EC 1.9.3.1)
  VV20566 (VPA0538): Cytochrome oxidase biogenesis protein Cox11-CtaG, copper delivery to Cox1
  VV20565 (VPA0539): Cytochrome c oxidase polypeptide III (EC 1.9.3.1)
Operon tonB-hmu-exbB-hmu-exbD-hmu-hmuT-hmuU-hmuV
  Site: AATTGATAATTGATCTTATTT at -74 (score 5.6)
  tonB-hmu (VPA0426): Periplasmic protein TonB involved in hemin uptake
  exbB-hmu (VPA0425): TonB system transport protein ExbB involved in hemin uptake
  exbD-hmu (VPA0424): TonB system transport protein ExbD involved in hemin uptake
  hmuT (VPA0423): Hemin ABC transporter, periplasmic hemin-binding protein
  hmuU (VPA0422): Hemin ABC transporter, permease component
  hmuV (VPA0421): Hemin ABC transporter, ATP-binding subunit
Operon PF11449
  Sites: TATTGCGAATAAATCTCATTT at -62 (score 5.5); TAATGATAATTATTACCATTT at -36 (score 6); TAATTATTACCATTTGCATTT at -30 (score 4.5)
  PF11449 (VP1164): Predicted manganese transporter, 11 TMS
Operon VPA0882
  Sites: AAATGATAATGATAGTAATTA at -86 (score 4.7); TAATGATAGTAATTATTATTT at -80 (score 5.7); TATTTAGATCCATTAACATTT at -64 (score 4.4)
  VPA0882: TonB-dependent heme and hemoglobin receptor HutA ; TonB-dependent hemin , ferrichrome receptor
Operon feoA-feoB-feoC
  Sites: AAATAATAATATTTATCATTA at -42 (score 5.8); TAATATTTATCATTAGCAATA at -36 (score 4.4)
  feoA (VP0857): Ferrous iron transport protein A
  feoB (VP0858): Ferrous iron transport protein B
  feoC (VP0859): Ferrous iron transport protein C
Operon fhuA-fhuC-fhuD-fhuB
  Site: AAATGATAATAATTACAATTA at -57 (score 5.5)
  fhuA (VPA1435): TonB-dependent outer membrane receptor for iron siderophores
  fhuC (VPA1436): Ferrichrome transport ATP-binding protein FhuC
  fhuD (VPA1437): Ferrichrome-binding periplasmic protein precursor (TC 3.A.1.14.3)
  fhuB (VPA1438): Ferrichrome transport system permease protein FhuB
Operon fepA
  Site: AAATAATATTTGTTCTTATTT at -60 (score 5.5)
  fepA (VPA1657): TonB-dependent ferric achromobactin receptor
Operon fbpA-fbpB-fbpC
  Site: AACTGATAAACGTTATCATTA at -40 (score 5.3)
  fbpA (VP2491): Ferric iron ABC transporter, iron-binding protein
  fbpB (VP2490): Ferric iron ABC transporter, permease protein
  fbpC (VP2489): Ferric iron ABC transporter, ATP-binding protein
Operon ppaC
  Sites: AAATGCAAATGGTAATAATTA at -185 (score 4.5); AAATGGTAATAATTATCATTA at -179 (score 6); AAATGAGATTTATTCGCAATA at -153 (score 5.5)
  ppaC (VP1165): Manganese-dependent inorganic pyrophosphatase (EC 3.6.1.1)
Operon ptrB-hutR-VCA0065-VCA0066-VCA0067
  Site: AAATGATAATTGATCTCATTT at -79 (score 5.9)
  ptrB (VPA1467): Protease II (EC 3.4.21.83)
  hutR (VPA1466): TonB-dependent heme receptor HutR
  VCA0065 (VPA1465): Hypothetical with regulatory P domain of a subtilisin-like proprotein convertase
  VCA0066 (VPA1464): Hypothetical protein in cluster with HutR, VCA0066 homolog
  VCA0067 (VPA1463): Hypothetical protein in cluster with HutR, VCA0067 homolog
Operon nrfB-nfrC-nrfD
  Sites: AAATAAGAATTGATGTCATTT at -140 (score 5.2); AGTTGAGAACAGTTATCAATT at -70 (score 5.3)
  nrfB (VP1928): Cytochrome c-type protein NrfB precursor
  nfrC (VP1927): Putative nitrite reductase, Fe-S protein (NrfC)
  nrfD (VP1926): Putative nitrate reductase, formate dependent (NrfD)
Operon fhuE-PF11932-exbB1-exbB2-exbD2-tonB-VC1543
  Site: AAATGGTAATACTTATCACTT at -98 (score 5.3)
  fhuE (VPA0150): Putative ferrichrome-iron receptor
  PF11932 (VPA0151): hypothetical protein
  exbB1 (VPA0152): Biopolymer transport protein ExbB-related protein
  exbB2 (VPA0153): TonB system transport protein ExbB2
  exbD2 (VPA0154): TonB system transport protein ExbD2
  tonB (VPA0155): Periplasmic protein TonB
  VC1543 (VPA0156): TPR domain protein, putative component of TonB system
Operon VV21178-VV21177-VCA0003
  Site: TAATGATAATAATTATCTTTT at -2 (score 5.8)
  VV21178 (VPA0004): ABC-type dipeptide/oligopeptide/nickel transport system, ATPase component
  VV21177 (VPA0003): ABC-type oligopeptide transport system, ATPase component
  VCA0003 (VPA0002): Conesrved hypothetical protein
Operon VP2332
  Site: AATTAATAATCATTCCCAATA at -81 (score 5.3)
  VP2332: conserved hypothetical protein
Operon vctP-vctD-vctB-vctC
  Site: GCATGATAATAGATCTCATTA at -33 (score 5)
  vctP (VPA0657): iron(III) ABC transporter, periplasmic iron-compound-binding protein
  vctD (VPA0658): Iron(III) ABC transporter, permease protein
  vctB (VPA0659): Iron(III) ABC transporter, permease protein
  vctC (VPA0660): Iron(III) ABC transporter, ATP-binding protein
Operon COG3016
  Site: TAACGAAAATCATTCTCATTT at -80 (score 5.5)
  COG3016 (VP2161): Conserved hypothetical iron-regulated protein
Operon VC0074
  Site: AACTAAGAATTATTATTATTT at -66 (score 5.6)
  VC0074 (VP0074): conserved hypothetical protein
Operon irpA
  Site: AAATAAGAATAATTAGCACTA at -33 (score 5.5)
  irpA (VP1920): Iron-regulated protein A precursor
Operon iutA
  Site: TATTGATAATAAGTATCATTG at -55 (score 5.1)
  iutA (VPA0979): Aerobactin siderophore receptor IutA,TonB-dependent
Operon VCA0575
  Sites: AAATGTTAATGGATCTAAATA at -189 (score 4.4); AAATAATAATTACTATCATTA at -173 (score 5.7); TAATTACTATCATTATCATTT at -167 (score 4.7)
  VCA0575 (VPA0883): Transcriptional regulator, LysR family
Operon VV1_2646-pqiA-pqiB
  Site: AAATAGGACTTATTCTCAATT at -24 (score 5)
  VV1_2646 (VP1609): ABC-type multidrug transport system, ATPase and permease component
  pqiA (VP1610): Paraquat-inducible protein A
  pqiB (VP1611): Paraquat-inducible protein B
Operon VC1572-fumC
  Sites: AATTGATAATAATTATCATTA at -41 (score 6.2); TGATAATAATTATCATTATCT at -38 (score 4.5)
  VC1572 (VP2872): hypothetical protein
  fumC (VP2873): Fumarate hydratase class II (EC 4.2.1.2)
Operon VPA1658-VPA1659-VPA1660-VPA1661-VPA1662
  Site: AAATAAGAACAAATATTATTT at -208 (score 5.5)
  VPA1658: Vibrioferrin ligase/carboxylase protein PvsA
  VPA1659: Vibrioferrin amide bond forming protein PvsB @ Siderophore synthetase superfamily, group B
  VPA1660: Vibrioferrin membrane-spanning transport protein PvsC
  VPA1661: Vibrioferrin amide bond forming protein PvsD @ Siderophore synthetase superfamily, group A
  VPA1662: Vibrioferrin decarboxylase protein PvsE
Operon VCA1041
  Site: AATTGAGAACCATTTACATTA at -99 (score 5)
  VCA1041 (VPA0535): Phosphomannomutase
Operon torS
  Site: TAATAATAATGATAATAATCA at -40 (score 4.5)
  torS (VPA1462): Methyl-accepting chemotaxis protein
Operon VV20793-VV20794
  Sites: AAATGAAAACAATACGCACTT at -80 (score 4.8); AATTGATAATCAATTTCATTT at -57 (score 5.7)
  VV20793 (VPA1494): Conserved hypothetical protein
  VV20794 (VPA1495): ABC transporter, ATP-binding protein
Operon VPA0663
  Site: TAATGATAATAATTCTCAGGT at -2 (score 5.4)
  VPA0663: putative transcriptional regulator, AraC/XylS family
Operon irgB
  Site: AATTGATAATGATTATTATTT at -124 (score 6)
  irgB (VP2603): Iron-regulated virulence regulatory protein irgB
Operon bfd-bfr
  Site: TAACAAGAACCATTCCCGTTT at -59 (score 4.4)
  bfd (VP2769): Bacterioferritin-associated ferredoxin
  bfr (VP2768): Bacterioferritin
Operon feoA
  Sites: AGATAATATTTATTCTGATTA at -242 (score 4.8); AAATAATAATATTTATCATTA at -42 (score 5.8)
  feoA (VP0857): Ferrous iron transport protein A

Regulon: Fur regulon
Biological process: Iron homeostasis
Effector: Iron ion, (Fe2+)
Regulator family: FUR
Regulator locus tag: VP0833
Regulog: Fur - Vibrionales
